MNXR100310: D-Glyceraldehyde dehydrogenase

Reaction: NADH (MNXM10) + (R)-glycerate (MNXM1136254) + 2 H(+) (MNXM1) = D-glyceraldehyde (MNXM435) + NAD(+) (MNXM8) + H2O (WATER)
Mass and charge balanced.
Compounds:
- NADH (MNXM10; chebi:57945), C21H27N7O14P2, charge -2, SMILES NC(=O)C1=CN([C@@H]2O[C@H](COP(=O)([O-])OP(=O)([O-])OC[C@H]3O[C@@H](N4C=NC5=C4N=CN=C5N)[C@H](O)[C@@H]3O)[C@@H](O)[C@H]2O)C=CC1
- (R)-glycerate (MNXM1136254; chebi:16659), C3H5O4, charge -1, SMILES O=C([O-])[C@H](O)CO
- H(+) (MNXM1; mnx:PROTON), H, charge 1, SMILES [H+]
- D-glyceraldehyde (MNXM435; chebi:17378), C3H6O3, charge 0, SMILES O=C[C@H](O)CO
- NAD(+) (MNXM8; chebi:57540), C21H26N7O14P2, charge -1, SMILES NC(=O)C1=CC=C[N+]([C@@H]2O[C@H](COP(=O)([O-])OP(=O)([O-])OC[C@H]3O[C@@H](N4C=NC5=C4N=CN=C5N)[C@H](O)[C@@H]3O)[C@@H](O)[C@H]2O)=C1
- H2O (WATER; mnx:WATER), H2O, charge 0, SMILES [H]O[H]
EC numbers: 1.2.1.3 (aldehyde dehydrogenase (NAD(+)))

The same reaction in each source database:
- BiGG GLYALDDr (D-Glyceraldehyde dehydrogenase): (R)-Glycerate + 2 H+ + Nicotinamide adenine dinucleotide - reduced = D-Glyceraldehyde + H2O H2O + Nicotinamide adenine dinucleotide
- BiGG r0393 (D-Glyceraldehyde:NAD+ oxidoreductase Glycerolipid metabolism): 2 H+ + Nicotinamide adenine dinucleotide - reduced + (R)-Glycerate = H2O H2O + Nicotinamide adenine dinucleotide + D-Glyceraldehyde
- KEGG R01752 (D-glyceraldehyde:NAD+ oxidoreductase): D-Glyceraldehyde + NAD+ + H2O <=> D-Glycerate + NADH + H+
- Rhea 30783: D-glyceraldehyde + NAD(+) + H2O = (R)-glycerate + NADH + 2 H(+)
- SABIO-RK 1853: NAD+ + H2O + D-Glyceraldehyde = NADH + H+ + D-Glycerate
- ModelSEED rxn01286 (D-Glyceraldehyde:NAD+ oxidoreductase; Aldehyde dehydrogenase (NAD+); D-Glyceraldehyde dehydrogenase; Glyceraldehyde dehydrogenase (NAD+); R01752; aldehyde dehydrogenase (D-glyceraldehyde, NAD); aldehyde dehydrogenase (nad+)): H2O + NAD + D-Glyceraldehyde = NADH + 2 H+ + Glycerate
- ModelSEED rxn27899 (Aldehyde dehydrogenase (NAD+); D-Glyceraldehyde dehydrogenase; D-Glyceraldehyde:NAD+ oxidoreductase; GLYCERALDEHYDE-DEHYDRO-RXN.m; Glyceraldehyde dehydrogenase (NAD+); aldehyde dehydrogenase (D-glyceraldehyde, NAD); aldehyde dehydrogenase (nad+)): H2O + NAD + D-Glyceraldehyde = NADH + 2 H+ + Glycerate
- ModelSEED rxn32139 (D-Glyceraldehyde:NAD+ oxidoreductase; Aldehyde dehydrogenase (NAD+); D-Glyceraldehyde dehydrogenase; Glyceraldehyde dehydrogenase (NAD+); aldehyde dehydrogenase (D-glyceraldehyde, NAD); aldehyde dehydrogenase (nad+); rxn667_p): H2O + NAD + D-Glyceraldehyde = NADH + 2 H+ + Glycerate
- VMH ALDD8x: Water + Nicotinamide adenine dinucleotide + D-Glyceraldehyde => 2 h + Nicotinamide adenine dinucleotide - reduced + D-glycerate
- VMH r0392: Water + Nicotinamide adenine dinucleotide + D-Glyceraldehyde => 2 h + Nicotinamide adenine dinucleotide - reduced + D-glycerate
- VMH r0393: Water + Nicotinamide adenine dinucleotide + D-Glyceraldehyde => 2 h + Nicotinamide adenine dinucleotide - reduced + D-glycerate
